Regulon: MalR regulon
Species: Xanthomonas campestris pv. campestris str. ATCC 33913
Database: RegPrecise 3
Biological process: Maltodextrin utilization; Maltose utilization
Effector: Maltose
Regulator family: LacI
Regulator locus tag: XCC2464
Regulog: MalR - Xanthomonadales
Regulator type: Transcription factor
Regulation mode: repressor
Size: 7 genes in 5 operons
Method: comparative genomics reconstruction; positions are relative to the first gene's start codon

Regulated operons:
Operon susB
  Site: CCCTGCATACGTATTCATGG at -103 (score 6.4)
  susB (XCC2468): Alpha-glucosidase (EC 3.2.1.20)
Operon amy
  Site: CAGTGAATACGTATGCACAG at -164 (score 6.6)
  amy (XCC0748): Alpha-amylase EC=3.2.1.1
Operon malZ
  Site: CTATGAATACGTATGCACGG at -107 (score 6.7)
  malZ (XCC2471): Maltodextrin glucosidase (EC 3.2.1.20)
Operon omp(Mal)
  Site: CGTTGAATACGTATGCAGGC at -94 (score 6.3)
  omp(Mal) (XCC2469): Predicted maltose-specific outer membrane transporter, TonB-dependent
Operon COG3408-malT-cgt
  Site: CCATGAATACGTATGCAGGG at -159 (score 7)
  COG3408 (XCC2467): Glycogen debranching enzyme
  malT (XCC2466): Predicted maltose transporter MalT
  cgt (XCC2465): Cyclomaltodextrin glucanotransferase EC=2.4.1.19
